# conantokin-G
Type: peptide

Targets:
GluN2A [GRIN2A] (antagonist, selective; human; GluN2B > GluN2D = GluN2C = GluN2A)
GluN2B [GRIN2B] (antagonist, selective; human; GluN2B > GluN2D = GluN2C = GluN2A)
GluN2C [GRIN2C] (antagonist, selective; human; GluN2B > GluN2D = GluN2C = GluN2A)
GluN2D [GRIN2D] (antagonist, selective; human; GluN2B > GluN2D = GluN2C = GluN2A)